Multi-omics co-analysis
A multi-omics approach identifies the key role of disorders of sphingolipid metabolism in Ang II-induced hypertensive cardiomyopathy myocardial remodeling. Yiwei Qu, et al. Sci Rep. 2024;14(NA). PMC11621778, F9

Multi-omics co-analysis. (A) Network diagram of transcriptomics, proteomics and metabolomics co-enrichment pathways. (B) Network diagram of DEMs-DEPs-DEGs correlations

Text mining of the figure suggests these Homo sapiens genes: SPHK1, SPTLC2, SPHK2, C3, ADRA1D, P2RX7, ADORA2B, GRM4, ADRA2B, TRH, CD36, EEF2K, PPP2R2C, PCK1, TGFB1, AGT, NMBR, NPFF, VIP, GABRB1, STAT3, CREBBP, SEMA7A, RAB38, DHX58, UBD, BMP7, SMAD1, MKX, COL1A1, ISG15, IRGM, SNAI2, HAS1, NCOA1, ADAM8, COL27A1, TRIB3, HEPACAM, LAX1, DDX60, COL4A2, GBP4, COL1A2, SMAD2, COL4A1, USP18, ZBP1, IRF7, IL6, LIMS2, CAD, SLC27A1, WDR37
